MNXR195240: reaction in the MetaNetX namespace

Reaction: ANB-NH2 + ABZ-Dap(O2(Cbz))-Dap(Cbz)-Dap(GO1)-Arg-OH = ABZ-Dap(O2(Cbz))-Dap(Cbz)-Dap(GO1)-Arg-ANB-NH2 + H2O
Not balanced or not checked.
Compounds:
- ANB-NH2 (MNXM1137518; sabiorkM:32304)
- ABZ-Dap(O2(Cbz))-Dap(Cbz)-Dap(GO1)-Arg-OH (MNXM1137519; sabiorkM:32305)
- ABZ-Dap(O2(Cbz))-Dap(Cbz)-Dap(GO1)-Arg-ANB-NH2 (MNXM1137520; sabiorkM:32306)
- H2O (WATER; mnx:WATER), H2O, charge 0, SMILES [H]O[H]
EC numbers: 3.4.21

The same reaction in each source database:
- SABIO-RK 15866: H2O + ABZ-Dap(O2(Cbz))-Dap(Cbz)-Dap(GO1)-Arg-ANB-NH2 = ANB-NH2 + ABZ-Dap(O2(Cbz))-Dap(Cbz)-Dap(GO1)-Arg-OH
